Relations of Homo sapiens RN7SKP31 in Comparative Toxicogenomics Database, through Pathway Commons

RN7SKP31 is affected by testosterone [PMID 33359661].